Complex: Sycp1-Syce1-Syce2 complex
Organism: Mus musculus
Source: CORUM 5.0

Subunits:
- Syce1
- Syce2
- Sycp1